Possible Homo sapiens genes, matched automatically to the figure's text: NDUFA6, NDUFA5, GAL, GALP, B3GNT7, CHST5, CHST2

Caption: Biosynthesis pathway of brain keratan sulfate. R-10G-positive (R-10G +) brain keratan sulfate (KS) is extended from the variable underlying the core glycans (R). The sequence of biosynthesis is C-6 sulfation (S) of N-acetylglucosamine (GlcNAc) residue exposed at the non-reducing terminal by GlcNAc6ST3 or GlcNAc6ST1 (), transfer of galactose (Gal) by a β1,4-galactosyltransferase, and then the transfer of GlcNAc by β1,3 N-acetylglucosaminyltransferase 7 (Beta3Gn-T7; shown in this study). GlcNAc6ST3 is a major KS GlcNAc6ST in the adult brain () and its contribution to KS synthesis in the developing brain is partially complemented by GlcNAc6ST1 (). β1,4-galactosyltransferase for KS synthesis in adult brains has not yet been identified. The KS structure extending from the R-10G + epitope can be additionally sulfated at some Gal residues by KSGal6ST (). The length and degree of sulfation of cerebral KS vary during brain development, maturation, and physiopathology.
Paper: Beta3Gn-T7 Is a Keratan Sulfate β1,3 N-Acetylglucosaminyltransferase in the Adult Brain. Yoshiko Takeda-Uchimura, et al. Front Neuroanat. 2022;16:813841. PMC8863611, F3
Pathway figure: Beta3Gn-T7 Is a Keratan Sulfate B1,3 N-Acetylglucosaminyltransferase in the Adult Brain
